A KEGG ortholog group

[Reactions catalysed]
ATP + (R)-5-Phosphomevalonate <=> ADP + (R)-5-Diphosphomevalonate (R03245)

[Pathways]
Terpenoid backbone biosynthesis (map00900)
Metabolic pathways (map01100)
Biosynthesis of secondary metabolites (map01110)
Peroxisome (map04146)

[Modules]
C5 isoprenoid biosynthesis, mevalonate pathway (M00095)

[Diseases]
Porokeratosis (H01933)

[Functional classification]
Enzymes > 2. Transferases > 2.7  Transferring phosphorus-containing groups > 2.7.4  Phosphotransferases with a phosphate group as acceptor > 2.7.4.2  this ortholog

The ortholog described above: phosphomevalonate kinase
KEGG ortholog K13273
Symbol: PMVK
EC: 2.7.4.2

[Genes in model organisms]
Homo sapiens (human): PMVK
Mus musculus (house mouse): Pmvk
Drosophila melanogaster (fruit fly): Pmvk
Caenorhabditis elegans (nematode): F32D8.13
Rattus norvegicus (rat): Pmvk
Danio rerio (zebrafish): pmvk

[Cross-references]
GO: 0004631

[References]
Herdendorf TJ and Miziorko HM. Functional evaluation of conserved basic residues in human phosphomevalonate kinase. Biochemistry 46:11780-8 (2007) doi:10.1021/bi701408t
